Pathway figure: LEM2 is a negative regulator of ERK signaling during muscle differentiation
Paper: Outfits for different occasions: tissue-specific roles of Nuclear Envelope proteins. J Sebastian Gomez-Cavazos, et al. Curr Opin Cell Biol. ;24(6):775-783. PMC3587307, F1
Candidate Homo sapiens genes, from OCR of the figure and alias matching: EGF, CTNNB1, MTOR

Caption: (A) LEM2 is a negative regulator of ERK signaling during muscle differentiation. Although the mechanism by which ERK1/2 is inhibited is unclear, one possibility could be through the sequestration of ERK1/2 to the nuclear periphery. Emerin has been shown to play a role in two different signaling cascades. First, it negatively regulates Wnt signaling by preventing accumulation of β-catenin in the nucleus, presumably by stimulating export of β-catenin. Second, emerin negatively regulates ERK signaling through unclear mechanisms. MAN1 negatively regulates TGF-β signaling by sequestering R-Smads away from gene targets. (B) During myogenesis, NET39 acts as a repressor of the mTOR-IGF-II signaling pathway. NET39 blocks IGF-II transcription by inhibiting mTOR activity at the NE. NET37, an INM protein with glycosidase activity promotes myogenesis by activating AKT signaling through the maturation and secretion of IGF-II in the PNS/ER.
